EC 2.5.1.128: N4-bis(aminopropyl)spermidine synthase (BRENDA)
Reaction: 2 S-adenosyl 3-(methylthio)propylamine + spermidine = 2 S-methyl-5'-thioadenosine + N4-bis(aminopropyl)spermidine
Class: Transferases > Transferring alkyl or aryl groups, other than methyl groups > Transferring alkyl or aryl groups, other than methyl groups (only sub-subclass identified to date)
Synonyms: BpsA, TK1691
BRENDA pathways: polyamine pathway
MetaCyc pathways: branched-chain polyamines biosynthesis

Protein in Thermococcus kodakarensis: bpsA (Q5JIZ3) [Okada 2014]
Reaction and mechanism in Thermococcus kodakarensis: 2 S-adenosyl 3-(methylsulfanyl)propylamine + spermidine = 2 S-methyl-5'-thioadenosine + N4-bis(aminopropyl)spermidine (overall reaction) [Okada 2014]; S-adenosyl 3-(methylsulfanyl)propylamine + N4-aminopropylspermidine = S-methyl-5'-thioadenosine + N4-bis(aminopropyl)spermidine ((1b)) [Okada 2014]; S-adenosyl 3-(methylsulfanyl)propylamine + spermidine = S-methyl-5'-thioadenosine + N4-aminopropylspermidine ((1a)) [Okada 2014]
Natural substrates and products in Thermococcus kodakarensis: 2 S-adenosyl 3-(methylthio)propylamine + spermidine -> 2 S-methyl-5'-thioadenosine + N4-bis(aminopropyl)spermidine (N4-bis(aminopropyl)spermidine is the major polyamine in Thermococcus kodakarensis. The branched-chain polyamine synthesized by BpsA is important for cell growth at 93°C; product: overall reaction) [Okada 2014]
Substrates and products in Thermococcus kodakarensis: 2 S-adenosyl 3-(methylthio)propylamine + spermidine -> 2 S-methyl-5'-thioadenosine + N4-bis(aminopropyl)spermidine (product: overall reaction. N4-bis(aminopropyl)spermidine is produced from spermidine by the sequential reactions catalyzed by BpsA via N4-aminopropylspermidine) [Okada 2014]; S-adenosyl 3-(methylthio)propylamine + N4-aminopropylspermine -> S-methyl-5'-thioadenosine + N4-bis(aminopropyl)spermidine [Okada 2014]; S-adenosyl 3-(methylthio)propylamine + spermidine -> S-methyl-5'-thioadenosine + N4-aminopropylspermidine [Okada 2014]; S-adenosyl 3-(methylthio)propylamine + spermine -> S-methyl-5'-thioadenosine + N4-aminopropylspermine [Okada 2014]
Specific activity in Thermococcus kodakarensis: 0.12 µmol/min/mg (pH 9.0, 70°C, production of N4-aminopropylspermine) [Okada 2014]; 0.34 µmol/min/mg (pH 9.0, 70°C, production of N4-bis(aminopropyl)spermidine) [Okada 2014]
Function in Thermococcus kodakarensis: malfunction (at 85°C the bspA disruptant strain shows a slightly extended lag phase compared to that of the wild-type strain. At 93°C there is no cell growth of the disruptant strain. The bpsA gene is required for growth at the higher temperature. The growth defect of the disruptant strain at 93°C is partially restored by the addition of 1 mM N4-bis(aminopropyl)spermidine to the medium. N4-bis(Aminopropyl)spermidine is required for cell growth of Thermococcus kodakarensis in a higher-temperature environment) [Okada 2014]; physiological function (N4-bis(aminopropyl)spermidine is the major polyamine in Thermococcus kodakarensis. The branched-chain polyamine synthesized by BpsA is important for cell growth at 93°C) [Okada 2014]
pH optimum in Thermococcus kodakarensis: 9 (assay at) [Okada 2014]
Temperature optimum in Thermococcus kodakarensis: 70 °C (assay at) [Okada 2014]
Cloning in Thermococcus kodakarensis: expression in Escherichia coli [Okada 2014]
Purification in Thermococcus kodakarensis: recombinant enzyme [Okada 2014]
Names used in Thermococcus kodakarensis: BpsA [Okada 2014]; TK1691 (locus name) [Okada 2014]

References:
[Okada 2014] Okada, K.; Hidese, R.; Fukuda, W.; Niitsu, M.; Takao, K.; Horai, Y.; Umezawa, N.; Higuchi, T.; Oshima, T.; Yoshikawa, Y.; Imanaka, T.; Fujiwara, S. Identification of a novel aminopropyltransferase involved in the synthesis of branched-chain polyamines in hyperthermophiles (2014), J. Bacteriol., 196, 1866-1876.